A KEGG ortholog group

Pathways:
ABC transporters (map02010)

Functional classification:
KEGG Orthology (KO) > Brite Hierarchies > Protein families: signaling and cellular processes > Transporters
Transporters > ABC transporters, prokaryotic type > Saccharide, polyol, and lipid transporters > Sugar transporter

The ortholog described above: sugar transport system substrate-binding protein
KEGG ortholog K23545
Symbol: yphF

Genes in model organisms:
Escherichia coli K-12 MG1655: yphF

Cross-references:
COG: COG1879
TC: 3.A.1.2.27
